A compound

## Properties
- Formula: C11H14O2
- Exact mass: 178.0994
- Mol weight: 178.23

Name of this compound: 3-Phenylpropyl acetate
KEGG compound C17663
Also called: Hydrocinnamyl acetate

## Cross-references
- CAS: 122-72-5
- PubChem: 96024006
- ChEBI: 81257
- J-GLOBAL: J5.534D
